Possible Homo sapiens genes, matched automatically to the figure's text: ACE2, MT-TA, MTOR

Caption: A schematic illustration depicting the association of overnutrition/obesity/excess amino acids to angiotensin‐converting enzyme (ACE2) receptors leading to the hyperactivation of mammalian target of rapamycin (mTOR). The upregulated host translation is hijacked by the coronavirus resulting in increased viremia. On the contrary, activation of the amino acid sensor general control nonderepressible 2 (GCN2) inhibits viral protein synthesis and replication
Paper: Amino acid sensing pathway: A major check point in the pathogenesis of obesity and COVID‐19. Aradhana Mariam Philips, et al. Obes Rev. 2021 Apr;22(4):e13221. PMC7995014, F1
Pathway figure: Schematic illustration depicting the association of overnutrition/obesity/excess amino acids to angiotensin‐converting enzyme (ACE2) receptors leading to the hyperactivation of mammalian target of rapamycin (mTOR)
